Organism: Fusobacterium nucleatum subsp. nucleatum (strain ATCC 25586 / DSM 15643 / BCRC 10681 / CIP 101130 / JCM 8532 / KCTC 2640 / LMG 13131 / VPI 4355)

Sub-pathway: dUMP from dCTP (dUTP route)
Step 2 of 2: Deoxyuridine 5'-triphosphate nucleotidohydrolase, gene dut (FN1028), UniProt Q8RER7, EC 3.6.1.23
  dUTP + H2O = dUMP + diphosphate + H(+) [RHEA:10248]
  Cofactors: Mg(2+)
  Function: This enzyme is involved in nucleotide metabolism: it produces dUMP, the immediate precursor of thymidine nucleotides and it decreases the intracellular concentration of dUTP so that uracil cannot be incorporated into DNA.
  Evidence for the pathway: by sequence model

Pathway: dUMP biosynthesis (pyrimidine metabolism) in Fusobacterium nucleatum subsp. nucleatum (strain ATCC 25586 / DSM 15643 / BCRC 10681 / CIP 101130 / JCM 8532 / KCTC 2640 / LMG 13131 / VPI 4355).
